Proposed model for NP signaling
Nephrin Contributes to Insulin Secretion and Affects Mammalian Target of Rapamycin Signaling Independently of Insulin Receptor. Rodrigo Villarreal, et al. J Am Soc Nephrol. 2016 Apr;27(4):1029-1041. PMC4814188, Figure 8

Proposed model for NP signaling. Schematic representation of the proposed model for NP signaling. NP interacts with IRB. This interaction does not require NP phosphorylation but is partially dependent on IR phosphorylation. NP interaction with IRB does not interfere with the ability of insulin to stimulate Akt phosphorylation and does not affect the degree of Akt phosphorylation at baseline. On the contrary, NP prevents insulin ability to stimulate phosphorylation of p70S6K and in the absence of insulin, acts itself as a strong inducer of p70S6K phosphorylation through the PI3K/Akt/mTOR pathway in a way that is totally independent of IR phosphorylation, activity, and protein expression. Decreased IR phosphorylation and kinase activity augment NP signaling, suggesting that binding of IRB to NP may inhibit NP signaling. Decreased NP phosphorylation further augments NP signaling through p70S6K. It is, therefore, possible that, during starvation, NP independently contributes to stimulate p70S6K–dependent insulin transcription in preparation of the next round of glucose exposure.

Possible Homo sapiens genes, matched automatically to the figure's text: AKT3, PIK3CB, PIK3CA, PIK3R5, RPS6KB2, PIK3R3, PIK3CG, AKT2, PIK3R4, AKT1, RPS6KB1, PIK3CD, PIK3R6, MTOR, FYN
